Activated, membrane depolarization
Key event 1355, AOP-Wiki

Level of organisation: Cellular
Upstream events: Activated, voltage-gated sodium channel; Decreased, intracellular chloride
Downstream events: Increased, hippocampal hyperdepolarization

Part of:
- Molecular events lead to epilepsy (AOP 215, as key event)
- presynaptic neuron 1 activation to epilepsy (AOP 230, as key event)
- presynaptic neuron 2 repression to epilepsy (AOP 231, as key event)